Olfactory receptors-F9
Signalling relations curated in SPIKE. Organism: Homo sapiens.
Mass Import

Family with members: OR9Q2, OR9G4, OR9K2, OR9G1, OR9Q1, OR9G9, OR9I1, OR9A4, OR9A2